MNXR198822: succinate dehydrogenase (electrogenic, proton-motive force generating)

Reaction: 2 PMF (MNXM01) [side 1] + succinate (MNXM25) [side 2] + a menaquinone (MNXM732747) [side 2] = 2 PMF (MNXM01) [side 2] + a menaquinol (MNXM736185) [side 2] + fumarate (MNXM737340) [side 2]
Not balanced or not checked. Transport between compartments.
EC numbers: 7.1.1.12 (succinate dehydrogenase (electrogenic, proton-motive force generating))

The same reaction in each source database:
- MetaCyc RXN-21394: a menaquinol [inside] + fumarate [inside] + 2 H+ [inside] => a menaquinone [inside] + 2 H+ [outside] + succinate [inside]
